Ortholog: mitochondrial import inner membrane translocase subunit TIM54
KEGG ortholog K17792
Symbol: TIM54

[Functional classification]
  KEGG Orthology (KO) > Brite Hierarchies > Protein families: genetic information processing > Mitochondrial biogenesis
  KEGG Orthology (KO) > Brite Hierarchies > Protein families: signaling and cellular processes > Transporters
  Mitochondrial biogenesis > Mitochondrial protein import machinery > Inner mambrane > TIM22 complex
  Transporters > Other transporters > Primary active transporters

[Genes in model organisms]
  Saccharomyces cerevisiae (budding yeast): TIM54
  Schizosaccharomyces pombe (fission yeast): tim54

[Cross-references]
  GO: 0015266
  TC: 3.A.8.1

[References]
  Kerscher O et al. Tim18p is a new component of the Tim54p-Tim22p translocon in the mitochondrial inner membrane. Mol Biol Cell 11:103-16 (2000) PMID:10637294
